MNXR202489: methylmalonate-semialdehyde dehydrogenase (CoA acylating)

Reaction: hydrogencarbonate (MNXM1094693) + NADH (MNXM10) + acetyl-CoA (MNXM1104266) + H(+) (MNXM1) = 3-oxopropanoate (MNXM1368841) + CoA (MNXM727276) + NAD(+) (MNXM8) + H2O (WATER)
Mass and charge balanced.
EC numbers: 1.2.1.27 (methylmalonate-semialdehyde dehydrogenase (CoA acylating))

The same reaction in each source database:
- Rhea 76615: 3-oxopropanoate + NAD(+) + CoA + H2O = hydrogencarbonate + acetyl-CoA + NADH + H(+)
